mevalonate pathway III (Thermoplasma) (MetaCyc pathway; reactions matched in BKMS-react)

- hydroxymethylglutaryl-CoA reductase (NADPH) (EC 1.1.1.34) [Homo sapiens HMGCR; Mus musculus Hmgcr; Saccharomyces cerevisiae S288C HMG1, HMG2; Arabidopsis thaliana HMG1, HMG2]; hydroxymethylglutaryl-CoA reductase (EC 1.1.1.88); hydroxymethylglutaryl-CoA reductase [NAD(P)H] (EC 1.1.1.B38): (R)-mevalonate + CoA + 2 NADP+ = (S)-3-hydroxy-3-methylglutaryl-CoA + 2 NADPH + 2 H+
   note: natural substrates
   ids: KEGG R02082; MetaCyc 1.1.1.34-RXN; SABIO-RK 2092; BRENDA BR29297,BR50597,BS188050,BS451044
- mevalonate 3-kinase (EC 2.7.1.185): ATP + (R)-mevalonate = ADP + (R)-3-phosphomevalonate
   note: natural substrates
   ids: MetaCyc RXN-15647; BRENDA BR51126
- acetyl-CoA C-myristoyltransferase (EC 2.3.1.155) [Homo sapiens SCP2, ACAA1; Mus musculus Scp2, Acaa1a, Acaa1b]; acetyl-CoA C-acyltransferase (EC 2.3.1.16) [Homo sapiens HADHB, SCP2, ACAA1, ACAA2; Mus musculus Hadhb, Scp2, Acaa1a, Acaa1b, Acaa2; Saccharomyces cerevisiae S288C POT1; Escherichia coli K-12 fadA, fadI; Arabidopsis thaliana KAT1, PED1, KAT5; Bacillus subtilis subsp. subtilis str. 168 fadA]; [acyl-carrier-protein] S-acetyltransferase (EC 2.3.1.38) [Homo sapiens FASN; Mus musculus Fasn; Saccharomyces cerevisiae S288C FAS1]; acetyl-CoA C-acetyltransferase (EC 2.3.1.9) [Homo sapiens ACAT2, ACAA1, ACAT1, ACAA2; Mus musculus Acat2, Acaa1a, Acaa1b, Acat1, Acaa2; Saccharomyces cerevisiae S288C ERG10; Escherichia coli K-12 atoB, yqeF; Arabidopsis thaliana ACCT1, ACCT2; Bacillus subtilis subsp. subtilis str. 168 mmgA]; hydroxymethylglutaryl-CoA reductase (NADPH) (EC 1.1.1.34) [Homo sapiens HMGCR; Mus musculus Hmgcr; Saccharomyces cerevisiae S288C HMG1, HMG2; Arabidopsis thaliana HMG1, HMG2]: 2 acetyl-CoA = CoA + acetoacetyl-CoA
   note: natural substrates
   ids: KEGG R00238; MetaCyc ACETYL-COA-ACETYLTRANSFER-RXN; SABIO-RK 531; BRENDA BR44092
- hydroxymethylglutaryl-CoA synthase (EC 2.3.3.10) [Homo sapiens HMGCS1, HMGCS2; Mus musculus Hmgcs1, Hmgcs2; Saccharomyces cerevisiae S288C ERG13; Arabidopsis thaliana HMGS]: acetyl-CoA + H2O + acetoacetyl-CoA = (S)-3-hydroxy-3-methylglutaryl-CoA + CoA
   note: possibly two-step reaction (acetoacetyl-CoA-lyase, thioester-hydrolysing); natural substrates
   ids: KEGG R01978; MetaCyc HYDROXYMETHYLGLUTARYL-COA-SYNTHASE-RXN; SABIO-RK 2021; BRENDA BR44119
- mevalonate-3-phosphate 5-kinase (EC 2.7.1.186): ATP + (R)-3-phosphomevalonate = ADP + (R)-3,5-bisphosphomevalonate
   note: natural substrates
   ids: MetaCyc RXN-15648; BRENDA BR51127,BS427356
- bisphosphomevalonate decarboxylase (EC 4.1.1.110): (R)-3,5-bisphosphomevalonate = isopentenyl phosphate + CO2 + phosphate
   note: This hypothetical reaction is catalyzed by an as yet unidentified mevalonate-3,5-bisphosphate decarboxylase |CITS: [24914732][24755225]|.; natural substrates
   ids: MetaCyc RXN-15649; BRENDA BR52424
- isopentenyl phosphate kinase (EC 2.7.4.26) [Arabidopsis thaliana IPK]: ATP + isopentenyl phosphate = ADP + isopentenyl diphosphate
   note: natural substrates
   ids: MetaCyc RXN-10068; BRENDA BR50003
- isopentenyl-diphosphate DELTA-isomerase (EC 5.3.3.2) [Homo sapiens IDI1, IDI2; Mus musculus Idi1, Idi2; Saccharomyces cerevisiae S288C IDI1; Escherichia coli K-12 idi; Arabidopsis thaliana IPP1, IPP2; Bacillus subtilis subsp. subtilis str. 168 fni]: Isopentenyl diphosphate = dimethylallyl diphosphate
   note: natural substrates
   ids: KEGG R01123; MetaCyc IPPISOM-RXN; SABIO-RK 1382; BRENDA BR247
Gene names in square brackets are Swiss-Prot proteins with that EC number.